A KEGG ortholog group

The ortholog described above: zinc finger SWIM domain-containing protein 5
KEGG ortholog K26147
Symbol: ZSWIM5

[Genes in model organisms]
* Homo sapiens (human): ZSWIM5
* Rattus norvegicus (rat): Zswim5
